MNXR201938: reaction in the MetaNetX namespace

Reaction: CTP [side 1] + UMP [side 2] = CTP [side 2] + UMP [side 1]
Mass and charge balanced. Transport between compartments.
Compounds:
- CTP (MNXM1103718; chebi:37563), C9H12N3O14P3, charge -4, SMILES NC1=NC(=O)N([C@@H]2O[C@H](COP(=O)([O-])OP(=O)([O-])OP(=O)([O-])[O-])[C@@H](O)[C@H]2O)C=C1
- UMP (MNXM1104823; chebi:57865), C9H11N2O9P, charge -2, SMILES O=C1C=CN([C@@H]2O[C@H](COP(=O)([O-])[O-])[C@@H](O)[C@H]2O)C(=O)N1

The same reaction in each source database:
- Rhea 73587: UMP(in) + CTP(out) = UMP(out) + CTP(in)
